Regulator: RBBP5 (RB binding protein 5, histone lysine methyltransferase complex subunit)
Species: Homo sapiens
Database: CollecTRI2
Regulator class: candidate transcription cofactor
Content: signed links from curated resources and from text mining of abstracts (ExTRI2); counts in brackets are statements of an increase or a decrease

Activated targets (14):
- CASP3 (caspase 3): ExTRI2; PMID 27189701
- CDKN2A (cyclin dependent kinase inhibitor 2A): ExTRI2; PMID 19208841
- DNMT1 (DNA methyltransferase 1): ExTRI2 (2 up, 1 down); PMID 8265831, 7208521, 26871472
- IGF2 (insulin like growth factor 2): ExTRI2; PMID 31724285
- KMT2A (lysine methyltransferase 2A): ExTRI2 (4 up, 0 down); PMID 21124902, 31544921, 26886794, 20575550, 21220120, 29897600
- KMT2B (lysine methyltransferase 2B): ExTRI2; PMID 32697937
- MYF5 (myogenic factor 5): ExTRI2; PMID 29681515, 22863532
- NRROS (negative regulator of reactive oxygen species): ExTRI2; PMID 24550525
- PARP1 (poly(ADP-ribose) polymerase 1): ExTRI2; PMID 27189701
- PFKFB3 (6-phosphofructo-2-kinase/fructose-2,6-biphosphatase 3): ExTRI2; PMID 35209949
- SETD1A (SET domain containing 1A, histone lysine methyltransferase): ExTRI2; PMID 22266653
- SETD1B (SET domain containing 1B, histone lysine methyltransferase): ExTRI2; PMID 22266653
- SNAI1 (snail family transcriptional repressor 1): ExTRI2; PMID 27566588
- VIM (vimentin): ExTRI2; PMID 33725570

Repressed targets (3):
- WSB2 (WD repeat and SOCS box containing 2): ExTRI2; PMID 36866240
- HOXC8 (homeobox C8): ExTRI2 (1 up, 2 down); PMID 32021283
- ITGB1 (integrin subunit beta 1): ExTRI2; PMID 20668708

Targets with no sign in the literature, given a positive sign by the database's default rules (5):
- ANKRD2 (ankyrin repeat domain 2): ExTRI2; PMID 24244196
- CXCL10 (C-X-C motif chemokine ligand 10): ExTRI2; PMID 35252945
- FOS (Fos proto-oncogene, AP-1 transcription factor subunit): ExTRI2; PMID 24715476
- HOXA2 (homeobox A2): ExTRI2; PMID 20085832
- TBX21 (T-box transcription factor 21): ExTRI2; PMID 20574068
